XMP biosynthesis via salvage pathway in Pseudomonas fluorescens (strain Pf0-1)

Class: Purine metabolism

Sub-pathway: XMP from xanthine
Step 1 of 1: Xanthine phosphoribosyltransferase, gene xpt (Pfl01_5520), UniProt Q3K4P7, EC 2.4.2.22
  XMP + diphosphate = xanthine + 5-phospho-alpha-D-ribose 1-diphosphate [RHEA:10800]
  Location: Cytoplasm
  Function: Converts the preformed base xanthine, a product of nucleic acid breakdown, to xanthosine 5'-monophosphate (XMP), so it can be reused for RNA or DNA synthesis.
  Evidence for the pathway: by sequence model
